Reaction: 1-propanol (MNXM6396) [side 1] = 1-propanol (MNXM6396) [side 2]
Mass and charge balanced. Transport between compartments.

The same reaction in each source database:
- BiGG: 1-Propanol [model boundary] = 1-Propanol [extracellular]
- BiGG: 1-Propanol [periplasm] = 1-Propanol [extracellular]

Names: Propanol exchange; Propanol transport via diffusion (extracellular to periplasm)

Source identifiers: BiGG EX_ppoh_e, BiGG PPOHtex
MetaNetX MNXR103125
